TAF1C: pathway-derived functional interactions
Reactome functional interaction network. Organism: Homo sapiens.

TAF1C acts on and is acted on by [activation, catalysis] H3-3A, H3C1, H3C15, H4C1.
TAF1C is acted on by [activation, same complex, shared input] ERCC6, TTF1.
TAF1C is acted on by [activation] CBX3, CHD3, CHD4, EHMT2, GSK3B, HDAC1, HDAC2, MBD3, MTA1, MTA2, MTA3, RBBP4, RBBP7.
TAF1C is acted on by [catalysis, same complex, shared input] KAT2B.
TAF1C is acted on by [catalysis] SIRT1.
TAF1C is acted on by [expression control, same complex, shared input] EP300.
TAF1C is acted on by [expression control] GTF2B.
TAF1C is functionally linked, without direction, to [same complex, shared input] BAZ1B, CAVIN1, CCNH, CDK7, DDX21, DEK, ERCC2, ERCC3, GTF2H1, GTF2H2, GTF2H3, GTF2H4, GTF2H5, KAT2A, MNAT1, MYBBP1A, MYO1C, POLR1A, POLR1B, POLR1C, POLR1D, POLR1E, POLR1F, POLR1G, POLR1H, POLR2E, POLR2F, POLR2H, POLR2K, POLR2L, RRN3, SF3B1, SMARCA5, TAF1A, TAF1B, TAF1D, TBP, UBTF.
TAF1C is functionally linked, without direction, to [shared input] ACTB.